Organism: Leptospira interrogans serogroup Icterohaemorrhagiae serovar copenhageni (strain Fiocruz L1-130)

Sub-pathway: 3-deoxy-D-manno-octulosonate from D-ribulose 5-phosphate
Step 2 of 3: 2-dehydro-3-deoxyphosphooctonate aldolase, gene kdsA (LIC_11541), UniProt P61656, EC 2.5.1.55
  D-arabinose 5-phosphate + phosphoenolpyruvate + H2O = 3-deoxy-alpha-D-manno-2-octulosonate-8-phosphate + phosphate [RHEA:14053]
  Location: Cytoplasm
  Evidence for the pathway: by sequence model

Pathway: 3-deoxy-D-manno-octulosonate biosynthesis (carbohydrate biosynthesis) in Leptospira interrogans serogroup Icterohaemorrhagiae serovar copenhageni (strain Fiocruz L1-130).
